# TIAM1
Organism: Homo sapiens
Identifier: Q13009
Protein name: Rho guanine nucleotide exchange factor TIAM1

Regulation collected from pathway and interaction resources:
- RAC1 (Ras-related C3 botulinum toxin substrate 1) activates TIAM1 [Adhesome, BioGRID, HINT, HPRD, Lit-BM-17; PMID 10212259, 10592173, 11130063, 11595749, 7753201, 8910315, 32203420]
- PARD3 (Partitioning defective 3 homolog) inhibits TIAM1 [HINT, HPRD, KEGG, SPIKE, TCRcuration, Wang; PMID 17053785, 23263278, 15723052, 17353362, 23109003, 24152735]
- HRAS (GTPase HRas) activates TIAM1 [ACSN, Adhesome, HPRD, InnateDB, KEGG, SPIKE, Wang; PMID 12134164, 7673236, 9069260, 16203995, 18568040]
- PRKCA (Protein kinase C alpha type) activates TIAM1 [Adhesome, CA1, Cui2007, HPRD, PhosphoPoint, Wang; PMID 10212259, 10734127, 9407095]
- NTRK2 (BDNF/NT-3 growth factors receptor) acts on TIAM1 [Sparser, iPTMnet, phosphoELM; PMID 16801538, 23064382]
- PRKCG (Protein kinase C gamma type) acts on TIAM1 [HPRD, PhosphoPoint, SPIKE; PMID 10212259, 16713569]
- SMO (Protein smoothened) activates TIAM1 [SIGNOR; PMID 20654717, 23074268]
- SRC (Proto-oncogene tyrosine-protein kinase Src) activates (majority of sources) or inhibits TIAM1 [Adhesome, HPRD, NCI-PID, PhosphoPoint, REACH, RLIMS-P, SIGNOR, Sparser, Wang; PMID 12810717, 19285946]
- AKT1 (RAC-alpha serine/threonine-protein kinase) acts on TIAM1 [PhosphoSite, iPTMnet; PMID 25746002]
- BTRC+CUL1+SKP1 complex inhibits TIAM1 [SIGNOR; PMID 25124033]
- CAMK2A (Calcium/calmodulin-dependent protein kinase type II subunit alpha) activates TIAM1 [CA1, Cui2007, Wang; PMID 10212259]
- CAMK2G (Calcium/calmodulin-dependent protein kinase type II subunit gamma) acts on TIAM1 [HPRD, PhosphoPoint; PMID 10212259]
- CD44 (CD44 antigen) activates TIAM1 [HPRD, KEGG; PMID 10636882]
- CDK1 (Cyclin-dependent kinase 1) acts on TIAM1 [PhosphoSite, REACH, Sparser; PMID 26078008]
- CSNK1A1 (Casein kinase I isoform alpha) inhibits TIAM1 [PhosphoSite, SIGNOR; PMID 25124033]
- EPHA2 (Ephrin type-A receptor 2) acts on TIAM1 [HPRD, PhosphoPoint, Wang; PMID 14988728]
- EPHB2 (Ephrin type-B receptor 2) acts on TIAM1 [REACH, Sparser, Wang; PMID 20543890]
- MAPK8IP1 (C-Jun-amino-terminal kinase-interacting protein 1) activates TIAM1 [CA1, Cui2007, HPRD, Wang; PMID 12024021]
- PPP1R9B (Neurabin-2) activates TIAM1 [HPRD, SIGNOR; PMID 12531897]
- PRKCD (Protein kinase C delta type) activates TIAM1 [HPRD, PhosphoPoint, Wang; PMID 10212259]
- PRKCE (Protein kinase C epsilon type) activates TIAM1 [HPRD, PhosphoPoint, Wang; PMID 10212259]
- Signalling regulators without a cited paper, each inhibits TIAM1: ASIP, F2RL2 [KEGG]
- Signalling regulators without a cited paper, each activates TIAM1: CDC42, NTF3, NTRK3, PIK3CB, PIK3R1, PRKCQ, PRKCZ, PRKD1 [Wang]; NRAS [KEGG, Wang]; RAP1A, RASSF1, RRAS2, TERF2IP [KEGG]
- ETV1 (ETS translocation variant 1) induces transcription of TIAM1 [ExTRI, NTNU.Curated; PMID 22586091]
- FOXP3 (Forkhead box protein P3) regulates transcription of TIAM1 [HTRIdb; PMID 20554955]
- GLI1 (Transcription activator GLI1) induces transcription of TIAM1 [TFactS; PMID 19095649]
- hsa-miR-21 targets the mRNA of TIAM1 [miRTarBase; PMID 20826792, 23442323]
- hsa-miR-10b-5p targets the mRNA of TIAM1 [miRTarBase; PMID 24481854]
- hsa-miR-141-3p targets the mRNA of TIAM1 [miRTarBase; PMID 24551096]
- hsa-miR-22-3p targets the mRNA of TIAM1 [miRTarBase; PMID 23440286]
- hsa-miR-29c targets the mRNA of TIAM1 [miRTarBase; PMID 23142282]
- hsa-miR-31 targets the mRNA of TIAM1 [miRTarBase; PMID 20826792]
- hsa-miR-329-3p targets the mRNA of TIAM1 [miRTarBase; PMID 25654811]
- Phosphorylation at Ser231 by AKT1 [PhosphoSite]
- Phosphorylation at Ser329 by CSNK1A1 [PhosphoSite, SIGNOR; PMID 25124033]
- Phosphorylation at Tyr384 by SRC [NCI-PID, REACH, RLIMS-P, SIGNOR, Sparser; PMID 19285946]
- Phosphorylation at Tyr829 by NTRK2 [KEA, Sparser; PMID 16801538, 23064382]
- Phosphorylation at Ser1466 by CDK1 [PhosphoSite, REACH, Sparser; PMID 26078008]
- Binding partners, no direction known: ANK1 [HPRD, KEGG; PMID 10893266]; ARPC2 [Adhesome, Wang; PMID 16599904]; CASK [ELM, HINT, IntAct, LMPID; PMID 21763699, 32707033, 35914814]; CNTNAP4 [DIP, HINT, LMPID; PMID 23395182, 27998539, 20361982]; EFNB1 [HPRD, Wang; PMID 14988728]; NME1 [HPRD, Wang; PMID 11274357]; SDC1 [DIP, HINT, IntAct, LMPID; PMID 23395182, 20361982]; TIAM1 [HINT, HPRD; PMID 20361982, 23395182, 23832200, 27998539, 12376551, 14988728]; YWHAG [DOMINO, HINT, HPRD, IntAct, SPIKE; PMID 15324660, 17353931, 33961781, 35271311, 17145710]

Intercellular roles and location: intracellular, plasma membrane
NetPath pathways: Brain-derived neurotrophic factor (BDNF)
SignaLink pathways: Innate immune pathways; T-cell receptor